Curated chemical-gene interactions, Comparative Toxicogenomics Database
Organism: Mus musculus

Interactions in context:
- [Piperidines results in increased activity of GRM2 protein] which results in decreased susceptibility to the compound (PMID 21366332)

Compound: Mescaline (MeSH D008635)
